MYDGF (Homo sapiens): relations recorded in Comparative Toxicogenomics Database

MYDGF is affected by (+)-catechin [PMID 24763279]; 17beta-hydroxy-5alpha-androstan-3-one [PMID 29581250]; Lactic Acid [PMID 30851411]; Zinc deficiency [PMID 22171008]; all-trans-retinoic acid [PMID 33167477]; bisphenol A [PMID 30903817, 34186270]; cadmium atom [PMID 33040242, 35301059]; cisplatin [PMID 27392435]; copper(II) sulfate [PMID 19549813]; cyclosporin A [PMID 20106945, 21632981, 25562108, 27989131]; cytarabine [PMID 21198554]; doxorubicin [PMID 29803840]; ethanol [PMID 29432896]; glycidyl methacrylate [PMID 36641056]; ivermectin [PMID 32959892]; tert-butyl hydroperoxide [PMID 15336504]; thapsigargin [PMID 22378314, 29453283]; tunicamycin [PMID 22378314, 29453283]; valproic acid [PMID 23179753, 29154799].